Isopropylantipyrine (JP19)
KEGG drug D01380
Also called: Propyphenazone (INN); Yoshipyrin (TN)

## Properties
- Formula: C14H18N2O
- Exact mass: 230.1419
- Mol weight: 230.31

## Efficacy
- Analgesic, Antipyretic

## Class
- Anti-inflammatory
- DG01504  Nonsteroidal anti-inflammatory drug (NSAID)
- DG01947  Anti-inflammatory drug, pyrazolone

## Classification
- Anatomical Therapeutic Chemical (ATC) classification > N NERVOUS SYSTEM > N02 ANALGESICS > N02B OTHER ANALGESICS AND ANTIPYRETICS > N02BB Pyrazolones > N02BB04 Propyphenazone
- Classification of Japanese OTC drugs > Agents for nervous and sensory systems > 01 Cold remedy (oral use)
- Classification of Japanese OTC drugs > Agents for nervous and sensory systems > 03 Antipyretic analgesic agents
- Risk category of Japanese OTC drugs > Second-class OTC drugs > Inorganic and organic chemicals > Isopropylantipyrine
- Drug groups > Anti-inflammatory > DG01504  Nonsteroidal anti-inflammatory drug (NSAID) > DG01947  Anti-inflammatory drug, pyrazolone
- Drugs listed in the Japanese Pharmacopoeia > Chemicals

## Comment
- Pyrazolone derivative
- ATC code: N02BB04
- Product (mixture): D03976<JP> D07585<JP>

## Cross-references
- CAS: 479-92-5
- PubChem: 7848443
- ChEBI: 135538
- LigandBox: D01380
- J-GLOBAL: J825G
